Organism: Homo sapiens

Complexes listed under this subunit:
- GEL multi-spanning membrane protein insertion complex: RAB5IF, [this subunit] [ComplexPortal; PMID 14755292, 36261522, 32820719]

Subunit: TMCO1